Type: protein
Organism: Homo sapiens

Targets:
- [this protein] is a component of Neuronal nicotinic acetylcholine receptor complex, alpha3-alpha5-beta2 (complex). PMID 25460185
- [this protein] is a component of Neuronal nicotinic acetylcholine receptor complex, alpha3-alpha5-beta4 (complex). PMID 25460185
- [this protein] is a component of Neuronal nicotinic acetylcholine receptor complex, alpha4-alpha5-beta2 (complex). PMID 25460185

Regulator: CHRNA5
Identifier: P30532
Protein name: Neuronal acetylcholine receptor subunit alpha-5